Type: synthetic organic

Targets:
MMP2 [MMP2] (inhibitor, inhibition, selective; pKi 7.9; human)
MMP9 [MMP9] (inhibitor, inhibition, selective; pKi 6.2; human)

Ligand: SB-3CT